Reaction: D-Glyceraldehyde 3-phosphate + H2O + NHDP+ <-> Glycerate 3-phosphate + H+ + NHDPH (SABIO-RK)

Apium graveolens: glyceraldehyde-3-phosphate dehydrogenase (NADP+) (EC 1.2.1.9), Q9SNX8.
  - D-Glyceraldehyde 3-phosphate + H2O + NHDP+ => Glycerate 3-phosphate + NHDPH + H+; tissue leaf; rate law Michaelis-Menten; pH 8.5, 30 °C; Vmax 0.0006183 katal g^-1, concentration(NHDPH) 1e-06 to 0.0005 M, Vmax/Km(NHDPH) 3.73e+06 M^-1 s^-1, concentration(D-Glyceraldehyde 3-phosphate) 0.0012 M, Km(NHDPH) 3.3e-05 M